Curated chemical-gene interactions, Comparative Toxicogenomics Database
Organism: Danio rerio

Interactions in context:
- [the compound co-treated with Ofloxacin co-treated with Norfloxacin co-treated with Enrofloxacin co-treated with Chlortetracycline co-treated with Doxycycline] results in increased activity of ACHE protein (PMID 28496033)
- [the compound co-treated with Ofloxacin co-treated with Norfloxacin co-treated with Enrofloxacin co-treated with Chlortetracycline co-treated with Doxycycline] results in increased expression of AHRRA mRNA (PMID 28496033)
- [the compound co-treated with Ofloxacin co-treated with Norfloxacin co-treated with Enrofloxacin co-treated with Chlortetracycline co-treated with Doxycycline] affects the expression of CKMA mRNA (PMID 28496033)
- [the compound co-treated with Ofloxacin co-treated with Norfloxacin co-treated with Enrofloxacin co-treated with Chlortetracycline co-treated with Doxycycline] results in decreased expression of CYP3A65 mRNA (PMID 28496033)

Effects on cell and tissue processes:
- [the compound co-treated with Ofloxacin co-treated with Norfloxacin co-treated with Enrofloxacin co-treated with Chlortetracycline co-treated with Doxycycline] results in increased creatine kinase activity, in Muscles (PMID 28496033)
- [the compound co-treated with Ofloxacin co-treated with Norfloxacin co-treated with Enrofloxacin co-treated with Chlortetracycline co-treated with Doxycycline] affects creatinine metabolic process, in Muscles (PMID 28496033)
- [the compound co-treated with Ofloxacin co-treated with Norfloxacin co-treated with Enrofloxacin co-treated with Chlortetracycline co-treated with Doxycycline] results in decreased determination of adult lifespan (PMID 28496033)
- [the compound co-treated with Ofloxacin co-treated with Norfloxacin co-treated with Enrofloxacin co-treated with Chlortetracycline co-treated with Doxycycline] affects developmental process, in Embryo, Nonmammalian, Yolk Sac (PMID 28496033)
- [the compound co-treated with Ofloxacin co-treated with Norfloxacin co-treated with Enrofloxacin co-treated with Chlortetracycline co-treated with Doxycycline] affects developmental process, in Embryo, Nonmammalian, Pericardium (PMID 28496033)
- [the compound co-treated with Ofloxacin co-treated with Norfloxacin co-treated with Enrofloxacin co-treated with Chlortetracycline co-treated with Doxycycline] affects developmental process, in Embryo, Nonmammalian, Hair Cells, Auditory, Inner (PMID 28496033)
- [the compound co-treated with Ofloxacin co-treated with Norfloxacin co-treated with Enrofloxacin co-treated with Chlortetracycline co-treated with Doxycycline] results in increased endoplasmic reticulum disassembly, in Liver, Hepatocytes, Endoplasmic Reticulum, Rough (PMID 28496033)
- [the compound co-treated with Ofloxacin co-treated with Norfloxacin co-treated with Enrofloxacin co-treated with Chlortetracycline co-treated with Doxycycline] results in decreased hatching (PMID 28496033)
- [the compound co-treated with Ofloxacin co-treated with Norfloxacin co-treated with Enrofloxacin co-treated with Chlortetracycline co-treated with Doxycycline] results in increased lipid catabolic process, in Liver (PMID 28496033)
- [the compound co-treated with Ofloxacin co-treated with Norfloxacin co-treated with Enrofloxacin co-treated with Chlortetracycline co-treated with Doxycycline] results in increased lipid droplet formation, in Liver, Hepatocytes (PMID 28496033)
- [the compound co-treated with Ofloxacin co-treated with Norfloxacin co-treated with Enrofloxacin co-treated with Chlortetracycline co-treated with Doxycycline] results in increased lysosome organization, in Liver, Hepatocytes (PMID 28496033)
- [the compound co-treated with Ofloxacin co-treated with Norfloxacin co-treated with Enrofloxacin co-treated with Chlortetracycline co-treated with Doxycycline] results in decreased mitochondrion organization, in Muscle, Skeletal (PMID 28496033)
- [the compound co-treated with Ofloxacin co-treated with Norfloxacin co-treated with Enrofloxacin co-treated with Chlortetracycline co-treated with Doxycycline] results in decreased mitochondrion organization, in Liver, Hepatocytes (PMID 28496033)
- [the compound co-treated with Ofloxacin co-treated with Norfloxacin co-treated with Enrofloxacin co-treated with Chlortetracycline co-treated with Doxycycline] results in decreased sarcomere organization, in Muscle, Skeletal (PMID 28496033)
- [the compound co-treated with Ofloxacin co-treated with Norfloxacin co-treated with Enrofloxacin co-treated with Chlortetracycline co-treated with Doxycycline] results in decreased sperm motility, in Spermatozoa (PMID 28496033)

Compound: Ciprofloxacin (MeSH D002939)
